Candidate Homo sapiens genes, from OCR of the figure and alias matching: ADAMTS13, VWF, SERPINE1, SLC25A10

Caption: Neisseria meningitidis can adhere to and form colonies on the vascular endothelium via pilin. Meningococcal virulence factor such as factor H binding protein can down regulate complement response and allow bacterial proliferation. Bacterial-endothelial interactions result in endothelial inflammation via NFkB responses and can further promote endothelial infection, capillary leakage and translocation of bacteria across the vessel–. Invasive meningococcal disease is associated with decreased activity of the metalloproteinase ADAMST13 and increased activity of von Willebrand factor (vWF) , . Ultra-large vWF (UL vWF) multimers contribute to platelet (PLT) aggregation and intravascular thrombosis,. Endothelial inflammation contributes to platelet dysfunction via N. meningitidis-derived nitric oxide with impaired vascular homeostasis and NO mediated impairment ADP-mediated platelet aggregation. Inflammatory cytokines change the coagulation profile towards pro-coagulation with a reduction of activated protein C (APC) and anti-thrombin III (ATIII) and upregulation of prothrombin and the anti-fibrinolytic plasminogen activator inhibitor-1 (PAI-1). The end result of the interaction of multiple ‘inflammatory’ pathways in the organ is micro-thrombosis, tissue ischemia, oxidative insult, ischemia and cell death. Plasm exchange therapy can reverse this process. B. Atypical Hemolytic Uremic Syndromes. Sterile microangiopathies such as thrombotic thrombocytopenia purpura (TTP) are associated with inhibition of ADAMST13 activity via the presence of auto-inhibitors, whereas atypical HUS or “congenital TTP” has been associated with ADAMST13 and inhibitory complement gene mutations,. Upon infection with Shiga toxin (ST)-producing pathogens, ST has direct effects on the vascular endothelium and results in increased release of ultra-large vWF multimers and to directly inhibit ADAMST13 activity level, further promoting thrombosis formation–. ST mediated aHUS causes a pro-inflammatory endothelial state by promoting leukocyte adhesion and by producing endothelial derived cytokines such as IL-8, similar to the vascular pathophysiology observed in purpura fulminans. Exposure of human endothelial cells to the pro-inflammatory cytokines TNF-al and IL-1b increase expression of globotriaosylceramide (Gb3) on endothelial cells and result in further susceptibility to ST by a feed-forward mechanism75. Shiga-toxin causes production of Complement 3a (C3a), with loss of thombomodulin (TM), changes in cell surface adhesion molecules and a propensity toward clot production, –. In aHUS, mutations in the alternative complement regulatory pathway, especially mutations in the complement factor H, impair control of Complement 3b (C3b) on the cell surface by inability to recognize sialic acid and helps to explain the thrombogenic potential in these patients, . Mutations have recently been described in multiple complement regulatory genes in adult patients with aHUS, with 12% of patients having compound mutations. In addition to plasma exchange therapy, the anti-C5a monoclonal antibody eculizumab is FDA approved for this process.Abbreviations: Thombocytopenia Associated Multiple Organ Failure (TA-MOF); Nuclear factor kappa b (NFkb); A disintegrin and metalloproteinase with a thrombospondin type 1 motif, member 13 (ADAMST13); von Willebrand factor (vWF), Platelet (PLT); Nitric Oxide (NO); Activated protein C (APC); Anti-thrombin III (ATIII); plasminogen activator inhibitor-1 (PAI-1); thrombotic thrombocytopenia purpura (TTP); hemolytic uremic syndrome (HUS); atypical HUS (aHUS); shiga toxin (ST); tumor necrosis factor alpha (TNF-a); interleukin 1 beta (IL-1b); globotriaosylceramide (Gb3); complement 3a (C3a); thrombomodulin (TM), complement 3b (C3b).
Paper: Rationale for adjunctive therapies targeting inflammation pathobiology based phenotypes in pediatric sepsis; from Meningococcemia/atypical Hemolytic Uremic Syndrome, to H1N1 Influenza/Methicillin Resistant Staphylococcus Aureus, to Critical Pertussis, to Epstein Barr Virus Lymphoproliferative Disease, to Ebola and other Viral Hemorrhagic Fevers. Bradley S. Podd, et al. Pediatr Clin North Am. ;64(5):1071-1088. PMC5663307, F1a
Pathway figure: Rationale for adjunctive therapies targeting inflammation pathobiology based phenotypes in pediatric sepsis; from Meningococcemia/atypical Hemolytic Uremic Syndrome, to H1N1 Influenza/Methicillin Resistant Staphylococcus Aureus, to Critical Pertussis, to Epstein Barr Virus Lymphoproliferative Disease, to Ebola and other Viral Hemorrhagic Fevers
